Organism: Homo sapiens
Source: LOCATE, locational category of intercellular communication
Parent category: plasma membrane

Members (15):
- GUCY2C, ICAM2, KCND2, KCNJ10, NGFR, SCNN1A, SLC15A1, SLC16A1, SLC30A5, SLC34A2, SLC5A1, STXBP2, TSC2, UPK3A, VAMP8

Category: apical cell membrane